aldosterone = aldosterone hemiacetal
Rhea reaction RHEA:74559

Left side:
- aldosterone: CHEBI:27584; formula C21H28O5, charge 0; SMILES C[C@]12CCC(=O)C=C1CC[C@@H]1[C@@H]2[C@@H](O)C[C@]2(C=O)[C@@H](C(=O)CO)CC[C@@H]12
Right side:
- aldosterone hemiacetal: CHEBI:30834; formula C21H28O5, charge 0; SMILES C[C@]12CCC(=O)C=C1CC[C@@H]1[C@@H]2[C@@H]2C[C@]3(C(O)O2)[C@@H](C(=O)CO)CC[C@@H]13
Reaction SMILES (left to right): [H][C@@]12CC[C@]([H])(C(=O)CO)[C@@]1(C=O)C[C@H](O)[C@@]1([H])[C@@]2([H])CCC2=CC(=O)CC[C@@]21C>>[H][C@@]12CC[C@]([H])(C(=O)CO)[C@@]13C[C@H](OC3O)[C@@]1([H])[C@@]2([H])CCC2=CC(=O)CC[C@@]21C
Status: approved, chemically balanced.
Cross-references: KEGG R08953
Comment: This reaction can occur spontaneously.

Literature: PMID:31296661
